Organism: Saccharomyces cerevisiae S288C
EC: 1.2.1.3
Location: Mitochondrion matrix
General function: Involved in oxidoreductase activity
Specific function: An aldehyde + NAD(+) + H(2)O = an acid + NADH

Pathways:
Fatty acid metabolism (PW002460); Pyruvate metabolism (PW002447); Tryptophan metabolism (PW002442); beta-Alanine metabolism (PW002381); Arginine and proline metabolism (ec00330); Fatty acid metabolism (ec00071); Glycerolipid metabolism (ec00561); Glycolysis / Gluconeogenesis (ec00010); Histidine metabolism (ec00340)

Metabolites:
NAD; NADH

Gene Ontology:
Function: catalytic activity; oxidoreductase activity
Process: oxidation reduction; metabolic process

References:
PMID 2022618

Protein: Aldehyde dehydrogenase 1, mitochondrial (ALD1, UniProt P22281)